10,16-Dihydroxyhexadecanoic acid (cpd05200) in ModelSEED biochemistry

formula C16H31O4, charge -1, mass 287.0; SMILES O=C([O-])CCCCCCCCC(O)CCCCCCO; InChIKey VJZBXAQGWLMYMS-UHFFFAOYSA-M

Synonyms: 10,16-dihydroxyhexadecanoate; 10,16-dihydroxypalmitate; 10,16-dihydroxypalmitic acid; Hexadecanoic acid, 10,16-dihydroxy-

KEGG C08285; MetaCyc 1016-DIHYDROXYPALMITATE, 9--OR-1016-DIHYDROXYPALMITATE

Formed in:
- NADPH + O2 + H+ + 16-Hydroxypalmitate => H2O + NADP + 10,16-Dihydroxyhexadecanoic acid (rxn16298, EC 1.14.-.-)
- NADPH + O2 + 16-Hydroxypalmitate => NADP + 10,16-Dihydroxyhexadecanoic acid (rxn30770)